Formamidopyrimidine nucleoside triphosphate
KEGG compound C05922

## Properties
Formula: C10H18N5O15P3
Exact mass: 541.0012
Mol weight: 541.20

## Reactions
GTP + H2O <=> Formamidopyrimidine nucleoside triphosphate (R00428, EC 3.5.4.16)
Formamidopyrimidine nucleoside triphosphate + H2O <=> 2,5-Diaminopyrimidine nucleoside triphosphate + Formate (R05046, EC 3.5.4.16)

## Pathways
Folate biosynthesis (map00790)
Metabolic pathways (map01100)

## Modules
Tetrahydrofolate biosynthesis, GTP => THF (M00126)
Tetrahydrofolate biosynthesis, mediated by PTPS, GTP => THF (M00841)
Tetrahydrobiopterin biosynthesis, GTP => BH4 (M00842)
L-threo-Tetrahydrobiopterin biosynthesis, GTP => L-threo-BH4 (M00843)
PreQ1 biosynthesis, GTP => 7-Aminomethyl-7-deazaguanine (M00988)

## Cross-references
PubChem: 8210
ChEBI: 27985
J-GLOBAL: J1.129.374C
